pathway: Steroid biosynthesis

ModelSEED model template for mycobacteria. Each reaction is followed by the functional roles that bring it into a model.

2 Farnesyldiphosphate <=> PPi + Presqualene diphosphate (rxn00498; conditional)
NADPH + H+ + Presqualene diphosphate <=> NADP + PPi + Supraene (rxn02062; conditional)
NADPH + O2 + H+ + Supraene <=> H2O + NADP + Squalene 2,3-oxide (rxn02063; conditional)
Squalene 2,3-oxide <=> Lanosterol (rxn02290; conditional)
NADPH + H+ + Lanosterol <=> NADP + 24,25-Dihydrolanosterol (rxn02618; conditional)
NADP + Cholesterol <=> NADPH + H+ + Desmosterol (rxn01063; conditional)
NAD + Cholesterol <=> NADH + H+ + Provitamin D3 (rxn01058; conditional)
NADP + Cholesterol <=> NADPH + H+ + Provitamin D3 (rxn01062; conditional)
S-Adenosyl-L-methionine + Zymosterol <=> S-Adenosyl-homocysteine + H+ + Fecosterol (rxn03063; conditional)
NADP + Zymostenol <=> NADPH + H+ + Zymosterol (rxn03007; conditional)
Lathosterol <=> Zymostenol (rxn02407; conditional)
NADP + 14-Demethyllanosterol <=> NADPH + H+ + 4,4-Dimethyl-5alpha-cholesta-8,14,24-trien-3beta-ol (rxn03911; conditional)
NADP + Ergosterol <=> NADPH + H+ + 5,7,22,24(28)-Ergostatetraenol (rxn03913; conditional)
NADPH + H+ + delta8,14 -Sterol <=> NADP + 4alpha-Methylfecosterol (rxn07314; conditional)
4alpha-Methylfecosterol <=> 24-Methylene lophenol (rxn07315; conditional)
S-Adenosyl-L-methionine + 24-Methylene lophenol <=> S-Adenosyl-homocysteine + H+ + 24-Ethylidene lophenol (rxn04028; conditional)
Fecosterol <=> Episterol (rxn07328; gapfilling)
NADP + Episterol <=> NADPH + H+ + 5,7,24(28)-Ergostatrienol (rxn07336; conditional)
  requires: lathosterol oxidase (EC 1.14.21.6)
NADP + 5,7,24(28)-Ergostatrienol <=> NADPH + H+ + 5,7,22,24(28)-Ergostatetraenol (rxn07337; gapfilling)
NADPH + H+ + 14-Demethyllanosterol <=> NADP + 4,4-Dimethyl-5alpha-cholesta-8-en-3beta-ol (rxn11681; conditional)
NADPH + H+ + 7-Dehydrodesmosterol <=> NADP + Provitamin D3 (rxn11682; conditional)
3 NADPH + 3 O2 + 2 H+ + 14-Demethyllanosterol <=> 4 H2O + 3 NADP + 4alpha-Methylzymosterol-4-carboxylate (rxn11683; conditional)
NADP + 4alpha-Methylzymosterol-4-carboxylate <=> NADPH + CO2 + 3-Keto-4-methylzymosterol (rxn07325; conditional)
  requires: sterol-4alpha-carboxylate 3-dehydrogenase (decarboxylating) (EC 1.1.1.170)
NADPH + H+ + 3-Keto-4-methylzymosterol <=> NADP + 4-methylzymosterol (rxn14019; conditional)
  requires: 3-keto-steroid reductase (EC 1.1.1.270)
NADPH + H+ + 5,7,22,24(28)-Ergostatetraenol => NADP + 5-Dehydroepisterol (rxn15680; gapfilling)
NADP + Episterol <=> NADPH + H+ + 5-Dehydroepisterol (rxn15679; gapfilling)
NADPH + O2 + H+ + Calcitriol => H2O + NADP + Calcitetrol (rxn16357; gapfilling)
H2O + Cholesterol ester <=> Carboxylic acid + Cholesterol (rxn01066; conditional)
Cholesterol + Acyl-CoA <=> CoA + Cholesterol ester (rxn06002; conditional)
NADH + O2 + H+ + Lathosterol <=> 2 H2O + NAD + Provitamin D3 (rxn02371; conditional)
  requires: lathosterol oxidase (EC 1.14.21.6)
Zymosterol <=> 5alpha-Cholesta-7,24-dien-3beta-ol (rxn03281; conditional)
NADP + Lathosterol <=> NADPH + H+ + 5alpha-Cholesta-7,24-dien-3beta-ol (rxn03973; conditional)
NADPH + O2 + H+ + Lathosterol <=> 2 H2O + NADP + Provitamin D3 (rxn04993; conditional)
  requires: lathosterol oxidase (EC 1.14.21.6)
3 NADPH + 3 O2 + 2 H+ + Lanosterol <=> 4 H2O + 3 NADP + Formate + 4,4-Dimethyl-5alpha-cholesta-8,14,24-trien-3beta-ol (rxn03912; conditional)